Regulon: T-box(Phe) regulon
Species: Bacillus subtilis subsp. subtilis str. 168
Database: RegPrecise 3
Biological process: Amino acid metabolism
Effector: Phe-tRNA
Regulator family: RF00230
Regulog: T-box(Phe) - Bacillales
Regulator type: RNA regulatory element
Size: 2 genes in 1 operons
Method: comparative genomics reconstruction; positions are relative to the first gene's start codon

Regulated operons:
Operon pheS-pheT
  Element: TTCAAAAACCGTGAC... at -311 (score 55.3)
  pheS (BSU28640): Phenylalanyl-tRNA synthetase alpha chain (EC 6.1.1.20)
  pheT (BSU28630): Phenylalanyl-tRNA synthetase beta chain (EC 6.1.1.20)
